MIR155: innate immunity interactions
Curated in InnateDB. Organism: Homo sapiens.

- AICDA interacts with MIR155 (translational regulation; MIR155 rna, AICDA rna). fluorescence technology, epithelial cell, embryonic kidney cell line, PMID 21831295
- Complex of 1 interactors (transcriptional regulation; MIR155 rna). enzymatic study, embryonic kidney cell line, PMID 17911593
- MIR155 interacts with ADAM10 (transcriptional regulation; MIR155 rna, ADAM10 rna). enzymatic study, epithelial cell, embryonic kidney cell line, PMID 23028330
- MIR155 interacts with FADD (transcriptional regulation; MIR155 rna, FADD rna). enzymatic study, embryonic kidney cell line, PMID 17911593
- MIR155 interacts with IL13RA1 (transcriptional regulation; MIR155 rna, IL13RA1 rna). enzymatic study, monocyte, peripheral blood, PMID 21097505
- MIR155 interacts with PSIP1 (transcriptional regulation; MIR155 rna, PSIP1 rna). enzymatic study, epithelial cell, embryonic kidney cell line, PMID 23028330
- MIR155 interacts with SOCS3 (transcriptional regulation; MIR155 rna, SOCS3 rna). enzymatic study, oligodendrocyte, glial cell line, PMID 23428672
- MIR155 interacts with TAB2 (transcriptional regulation; MIR155 rna, TAB2 rna). enzymatic study, kidney cell line, PMID 19193853
- MIR155 interacts with TNPO3 (transcriptional regulation; MIR155 rna, TNPO3 rna). enzymatic study, epithelial cell, embryonic kidney cell line, PMID 23028330